Curated chemical-gene interactions, Comparative Toxicogenomics Database
Organism: organism not stated

The compound results in decreased activity of protein:
- SLC9A1 (PMID 12832126)

Compound: BIIB 513 (MeSH C402725)
